ACR (Homo sapiens): relations recorded in Comparative Toxicogenomics Database

ACR is affected by Resveratrol [PMID 23557933]; benzo[a]pyrene [PMID 27901495]; butanal [PMID 26079696]; paracetamol [PMID 22230336]; testosterone [PMID 33359661]; triclosan [PMID 30510588]; valproic acid [PMID 29154799].